CHRNA9
Organism: Homo sapiens
Identifier: Q9UGM1
Protein name: Neuronal acetylcholine receptor subunit alpha-9

Regulation collected from pathway and interaction resources:
SLURP1 (Secreted Ly-6/uPAR-related protein 1) acts on CHRNA9 [CellChatDB, Cellinker; PMID 29192197]
Signalling regulators without a cited paper, each acts on CHRNA9: SLURP2 [CellChatDB]
AR (Androgen receptor) regulates transcription of CHRNA9 [HTRIdb; PMID 20610535]
Transcription factors without a cited paper, each induces transcription of CHRNA9: ESR1, FOS [KEGG-MEDICUS, PAZAR, DoRothEA confidence D]; ESR2, JUN [KEGG-MEDICUS]
Binding partners, no direction known: CHRNA9 [DIP, HINT; PMID 25282151]

Intercellular roles and location: cell surface, extracellular, intracellular, ion channel, plasma membrane, receptor, transmembrane, transporter